Reaction catalysed:
- D-xylono-1,4-lactone + H2O = D-xylonate + H(+)
Rhea reactions: D-xylono-1,4-lactone + H2O = D-xylonate + H(+) (RHEA:18341)
Cofactors recorded on its proteins: a divalent metal cation (1)
Pathways recorded on its proteins:
- Carbohydrate degradation (1)

Swiss-Prot proteins (1 in 1 organisms):
- Haloferax volcanii (strain ATCC 29605 / DSM 3757 / JCM 8879 / NBRC 14742 / NCIMB 2012 / VKM B-1768 / DS2) (Halobacterium volcanii): xacC (D4GP31)

This is EC 3.1.1.68, xylono-1,4-lactonase.
Class: Hydrolases (EC 3.-.-.-) > Acting on ester bonds (EC 3.1.-.-) > Carboxylic ester hydrolases (EC 3.1.1.-)
